Dimethylaniline monooxygenase [N-oxide-forming] 3 (FMO3, UniProt P31513)

Organism: Homo sapiens
Cofactors: FAD
EC: 1.14.13.8; 1.14.13.148

Reactions catalysed:
Tamoxifen + NADPH + Hydrogen Ion + Oxygen => Tamoxifen N-oxide + NADP + Water
Nicotine + Oxygen + NADPH + Hydrogen Ion => Nicotine-1'-N-oxide + Water + NADP

Function:
Involved in the oxidative metabolism of a variety of xenobiotics such as drugs and pesticides. It N-oxygenates primary aliphatic alkylamines as well as secondary and tertiary amines. Plays an important role in the metabolism of trimethylamine (TMA), via the production of TMA N-oxide (TMAO). Is also able to perform S-oxidation when acting on sulfide compounds.